Complex: BMAL1-NPAS2-RARA complex
Species: Homo sapiens
Database: CORUM
Description: Formation of the BMAL1-NPAS2(MOP4)-RARA complex negatively regulates MOP4/BMAL1-mediated transcriptional activation of clock gene expression in vascular cells.
Synonyms: BMAL1-MOP4-RARA complex
Functions: nucleus; regulation of DNA-templated transcription; cellular response to retinoic acid
Drugs: Using luciferase reporter gene experiments in NIH3T3 cells, it was shown that tretinoin inhibits the activity of theBMAL1-NPAS2-RARA complex (PMID: 11439184).
Cell line: in vitro
Purification: gst pull down; electrophoretic mobility shift assay
Reference: PMID 11439184

Subunits (3):
- BMAL1 (basic helix-loop-helix ARNT like 1): Basic helix-loop-helix ARNT-like protein 1
- RARA (retinoic acid receptor alpha): Retinoic acid receptor alpha
- NPAS2 (neuronal PAS domain protein 2): Neuronal PAS domain-containing protein 2
